Caption: Fig 1A is the biologically plausible representation of a signalling network. An SGA event in one of the gene products can disrupt the normal signal cascade. Given the difficulty in estimating the order of signal transduction, we replaced the realistic representation by connecting all the possible SGA events of genes to an OR gate indicating the pathway abnormality status (PAS). After parameter estimation and causal relation extraction, edges with larger weights remain, resulting in Fig 1B. Gene-level SGAs connecting to the same PAS produce the functional module. PAS is then connected to transcriptomics with the same logical OR relationships. Instead of signal transduction or transcription regulation, ORN edges are more abstract, representing noisy logical induction.
Paper: ORN: Inferring patient-specific dysregulation status of pathway modules in cancer with OR-gate Network. Lifan Liang, et al. PLoS Comput Biol. 2021 Apr;17(4):e1008792. PMC8049496, F1
Pathway figure: Illustration of pathway representation by ORN
